Ortholog: transcription factor AP-1
KEGG ortholog K04448
Symbol: JUN

[Pathways]
- Endocrine resistance (map01522)
- MAPK signaling pathway (map04010)
- ErbB signaling pathway (map04012)
- MAPK signaling pathway - fly (map04013)
- cAMP signaling pathway (map04024)
- Mitophagy - animal (map04137)
- Apoptosis (map04210)
- Apoptosis - fly (map04214)
- Wnt signaling pathway (map04310)
- Osteoclast differentiation (map04380)
- Focal adhesion (map04510)
- Tight junction (map04530)
- Toll-like receptor signaling pathway (map04620)
- NOD-like receptor signaling pathway (map04621)
- Toll and Imd signaling pathway (map04624)
- C-type lectin receptor signaling pathway (map04625)
- IL-17 signaling pathway (map04657)
- Th1 and Th2 cell differentiation (map04658)
- Th17 cell differentiation (map04659)
- T cell receptor signaling pathway (map04660)
- B cell receptor signaling pathway (map04662)
- TNF signaling pathway (map04668)
- Neurotrophin signaling pathway (map04722)
- map04900 (map04900)
- GnRH signaling pathway (map04912)
- Estrogen signaling pathway (map04915)
- Oxytocin signaling pathway (map04921)
- Relaxin signaling pathway (map04926)
- Non-alcoholic fatty liver disease (map04932)
- AGE-RAGE signaling pathway in diabetic complications (map04933)
- Cocaine addiction (map05030)
- Amphetamine addiction (map05031)
- Epithelial cell signaling in Helicobacter pylori infection (map05120)
- Pathogenic Escherichia coli infection (map05130)
- Shigellosis (map05131)
- Salmonella infection (map05132)
- Pertussis (map05133)
- Yersinia infection (map05135)
- Leishmaniasis (map05140)
- Chagas disease (map05142)
- Hepatitis B (map05161)
- Measles (map05162)
- Human T-cell leukemia virus 1 infection (map05166)
- Kaposi sarcoma-associated herpesvirus infection (map05167)
- Epstein-Barr virus infection (map05169)
- Human immunodeficiency virus 1 infection (map05170)
- Coronavirus disease - COVID-19 (map05171)
- Pathways in cancer (map05200)
- Viral carcinogenesis (map05203)
- Chemical carcinogenesis - receptor activation (map05207)
- Chemical carcinogenesis - reactive oxygen species (map05208)
- Colorectal cancer (map05210)
- Renal cell carcinoma (map05211)
- Breast cancer (map05224)
- Choline metabolism in cancer (map05231)
- PD-L1 expression and PD-1 checkpoint pathway in cancer (map05235)
- Inflammatory bowel disease (map05321)
- Rheumatoid arthritis (map05323)
- Lipid and atherosclerosis (map05417)
- Fluid shear stress and atherosclerosis (map05418)

[Functional classification]
- KEGG Orthology (KO) > Brite Hierarchies > Protein families: genetic information processing > Transcription factors
- Transcription factors > Eukaryotic type > Basic leucine zipper (bZIP) > AP-1(-like) components, Jun

[Genes in model organisms]
- Homo sapiens (human): JUN
- Mus musculus (house mouse): Jun
- Drosophila melanogaster (fruit fly): Jra
- Rattus norvegicus (rat): Jun
- Danio rerio (zebrafish): jun

[References]
- Liu J et al. The oncogene c-Jun impedes somatic cell reprogramming. Nat Cell Biol 17:856-67 (2015) doi:10.1038/ncb3193
- Hattori K et al. Structure and chromosomal localization of the functional intronless human JUN protooncogene. Proc Natl Acad Sci U S A 85:9148-52 (1988) PMID:3194415
